Relations of Homo sapiens AWAT2 in HumanCyc, through Pathway Commons
Pathway Commons derived these pairs by rule from the database's reactions. Any PMIDs belong to those reactions, and may not test the pair.

AWAT2 catalyses a step that follows the step catalysed by ACSBG1; ACSBG2; ACSL1 [PMID 10548543, 15220349, 15671038, 16106050, 17379924, 17681178 and 2 more]; ACSL3 [PMID 10548543, 15220349, 15671038, 16106050, 17379924, 17681178 and 3 more]; CPT1A [PMID 9691089]; CPT1B [PMID 9344464]; CPT1C; CPT2 [PMID 1528846]; FAR1 [PMID 15220348, 15220349, 15671038, 16106050]; FAR2 [PMID 15220348, 15220349, 15671038, 16106050]; SLC27A2; TECR [PMID 12482854].
AWAT2 catalyses a step that precedes the step catalysed by AACS [PMID 7061490, 12623130, 15220349, 15671038, 16106050, 20102333 and 3 more]; ABHD14B [PMID 31478652]; ACAA1 [PMID 6766863, 11330072]; ACAA2 [PMID 18371312]; ACAT1 [PMID 5725512, 17371050]; ACAT2 [PMID 15733928]; ACLY [PMID 1371749, 15220349, 15671038, 16106050, 22102020, 22718913 and 7 more]; ACSBG1 [PMID 10954726, 12975357, 15220349, 15671038, 16106050, 16371355 and 2 more]; ACSBG2 [PMID 10954726, 12975357, 15220349, 15671038, 16106050, 16371355 and 2 more]; ACSF3 [PMID 21846720]; ACSL1 [PMID 10548543, 15220349, 15671038, 16106050, 17379924, 17681178 and 2 more]; ACSL3 [PMID 10548543, 11889465, 12525535, 15220349, 15671038, 16106050 and 6 more]; ACSL6 [PMID 10548543, 15220349, 15655248, 15671038, 16106050, 17379924 and 3 more]; ACSM1 [PMID 10434065, 11470804]; ACSM3; ACSM4; ACSM5; ACSM6; ACSS1; ACSS2 [PMID 10843999, 15220349, 15671038, 16106050, 24799687, 28096191]; ACSS3; ALDH1B1; ALDH3A1; ALDH3B1; ALDH3B2.
AWAT2 catalyses a step that precedes the step catalysed by ALDH6A1 [PMID 1527093, 10947204]; BCKDHA [PMID 2365818, 3718468, 9621512]; BCKDHB [PMID 2365818, 3718468, 9621512]; CPT1A [PMID 9691089]; CPT1B [PMID 9344464]; CPT1C; CPT2 [PMID 1528846]; DBT [PMID 2365818, 3718468, 9621512]; DHTKD1 [PMID 23141293]; DLD [PMID 2365818, 3718468, 9621512]; HADHB [PMID 7639525]; SCP2 [PMID 10706581]; SLC27A2 [PMID 10198260, 10479480, 10749848, 11980911, 15220349, 15671038 and 5 more]; SLC27A4 [PMID 15653672]; SLC27A5 [PMID 10479480, 10749848, 11980911, 15220349, 15671038, 16106050 and 2 more].
AWAT2 controls consumption of dodecan-1-ol; ethanol; icosanoyl-CoA(4-); long-chain fatty acyl-CoA; long-chain fatty alcohol.
AWAT2 controls production of coenzyme A(4-) [PMID 15220349, 15671038, 16106050, 24799687, 28096191]; long-chain fatty acid ethyl ester.